stipitaldehydate (cpd31492) in ModelSEED biochemistry

formula C9H5O6, charge -1, mass 209.135; SMILES O=C1OC(O)c2cc(=O)c([O-])cc(O)c21; InChIKey JYTSRINXSVGLRE-UHFFFAOYSA-M

Synonyms: stipitaldehydic acid

MetaCyc CPD-18153

Formed in:
- NADPH + O2 + H+ + stipitalide => H2O + NADP + stipitaldehydate (rxn45421)
Consumed in:
- NADPH + O2 + H+ + stipitaldehydate => 2 H2O + NADP + Stipitatonate (rxn42936)